Hydrogen sulfide biosynthesis in Mycobacterium tuberculosis (strain ATCC 25618 / H37Rv)

Class: Sulfur metabolism

Sub-pathway: sulfite from sulfate
Member: Adenosine 5'-phosphosulfate reductase, gene cysH (Rv2392), UniProt P9WIK3, EC 1.8.4.10
  adenosine 5'-phosphosulfate + [thioredoxin]-dithiol => [thioredoxin]-disulfide + sulfite + AMP + 2 H(+) [RHEA:21976] PMID:12072441, PMID:19678707, PMID:23711725
  Cofactors: [4Fe-4S] cluster
  Regulation: Inhibited by adenosine 5'-diphosphate (ADP).
  Location: Cytoplasm
  Evidence for the pathway: curator inference (PMID:12072441)
Step 1 of 3: Sulfate adenylyltransferase subunit 2, gene cysD (Rv1285), UniProt P9WIK1, EC 2.7.7.4
  sulfate + ATP + H(+) = adenosine 5'-phosphosulfate + diphosphate [RHEA:18133]
  Evidence for the pathway: by sequence model
Step 1 of 3: Bifunctional enzyme CysN/CysC, gene cysNC (Rv1286), UniProt P9WNM5, EC 2.7.7.4, 2.7.1.25
  sulfate + ATP + H(+) = adenosine 5'-phosphosulfate + diphosphate [RHEA:18133]
  adenosine 5'-phosphosulfate + ATP = 3'-phosphoadenylyl sulfate + ADP + H(+) [RHEA:24152]
Step 2 of 3: Bifunctional enzyme CysN/CysC, gene cysNC (Rv1286), UniProt P9WNM5, EC 2.7.7.4, 2.7.1.25
  sulfate + ATP + H(+) = adenosine 5'-phosphosulfate + diphosphate [RHEA:18133]
  adenosine 5'-phosphosulfate + ATP = 3'-phosphoadenylyl sulfate + ADP + H(+) [RHEA:24152]
